Reaction: CoA (MNXM727276) + Bergstromic acid (MNXM744526) = All-cis-12,15,18,21-tetracosatetraenoyl-CoA (MNXM729460) + H2O (WATER)
Mass and charge balanced.
Compounds:
- CoA (MNXM727276; chebi:57287), C21H32N7O16P3S, charge -4, SMILES CC(C)(COP(=O)([O-])OP(=O)([O-])OC[C@H]1O[C@@H](N2C=NC3=C2N=CN=C3N)[C@H](O)[C@@H]1OP(=O)([O-])[O-])[C@@H](O)C(=O)NCCC(=O)NCCS
- Bergstromic acid (MNXM744526; chebi:197303), C24H40O2, charge 0, SMILES CC/C=C\C/C=C\C/C=C\C/C=C\CCCCCCCCCCC(=O)O
- All-cis-12,15,18,21-tetracosatetraenoyl-CoA (MNXM729460; biggM:CE4855), C45H70N7O17P3S, charge -4, SMILES CC/C=C\C/C=C\C/C=C\CC=CCCCCCCCCCCC(=O)SCCNC(=O)CCNC(=O)[C@H](O)C(C)(C)COP(=O)([O-])OP(=O)([O-])OC[C@@H]1O[C@H](N2C=NC3=C(N)N=CN=C32)[C@H](O)[C@@H]1OP(=O)([O-])[O-]
- H2O (WATER; mnx:WATER), H2O, charge 0, SMILES [H]O[H]

The same reaction in each source database:
- BiGG: Coenzyme A + H+ + 12Z,15Z,18Z,21Z-Tetracosatetraenoic Acid = H2O H2O + All-cis-12,15,18,21-tetracosatetraenoyl-CoA

Names: Palmitoyl Coenzyme A Hydrolase

Source identifiers: BiGG HMR_0394
MetaNetX MNXR158341
